Organism: Homo sapiens
Location: Secreted
General function: Involved in single fertilization
Specific function: Binds to spermatozoa upon ejaculation and may play a role in sperm capacitation. Has phosphorylcholine-binding activity
Domains: fn2 (PF00040)

Associated metabolites:
Phosphorylcholine

References:
PMID 15489334, PMID 15057824, PMID 11144225, PMID 17307309

Protein: Epididymal sperm-binding protein 1 (gene ELSPBP1, UniProt Q96BH3, HMDBP10736, locus 19q13.33); also called Epididymal secretory protein 12, hE12